Highlights of 10 years of immunology in Nature Reviews Immunology
Highlights of 10 years of immunology in Nature Reviews Immunology. Ruslan Medzhitov, et al. Nat Rev Immunol. ;11(10):693-702. PMC3703536, Figure 5

a ∣ The expression of interleukin-10 (IL-10) can be induced by Toll-like receptor (TLR) or non-TLR signalling in macrophages and myeloid dendritic cells (DCs). Activation of TLRs and their adaptor molecules — myeloid differentiation primary-response protein 88 (MYD88) and TIR-domain-containing adaptor protein inducing IFNβ (TRIF) — results in the activation of the extracellular signal-regulated kinase 1 (ERK1) and ERK2 (which are collectively referred to here as ERK), p38 and nuclear factor-κB (NF-κB) pathways. Activation of these pathways results in the induction of IL-10 expression, in addition to pro-inflammatory cytokines. In myeloid DCs, non-TLR signals through DC-specific ICAM3-grabbing non-integrin (DC-SIGN) and RAF1 can augment TLR2-induced IL-10 production. Furthermore, activation of dectin 1 and the signalling molecules spleen tyrosine kinase (SYK) and ERK results in IL-10 production. In macrophages, a role for nucleotide-binding oligomerization domain 2 (NOD2) signalling in IL-10 induction, in crosstalk with TLR2, has been described. b ∣ Positive and negative feedback loops for IL-10 regulation in macrophages. The p38 and ERK pathways leading to IL-10 expression by macrophages are tightly controlled by interferon-γ (IFNγ) and IL-10 itself. IL-10 feeds back to induce the expression of dual-specificity protein phosphatase 1 (DUSP1), which negatively regulates p38 phosphorylation and thus limits IL-10 production. IL-10 can also positively feed back to upregulate tumour progression locus 2 (TPL2) expression, thus providing a positive amplification loop for its own production. In addition, IFNγ can also interfere with the phosphoinositide 3-kinase (PI3K)–AKT pathway, releasing glycogen synthase kinase 3 (GSK3). As GSK3 normally blocks IL-10 expression by acting on the transcription factors cAMP response element-binding protein (CREB) and activator protein 1 (AP1), IL-10 production is inhibited by IFNγ through its effects on PI3K. IL-10R, IL-10 receptor; MEK, MAPK/ERK1 kinase; MSK, mitogen-and stress-activated protein kinase; RIP2, receptor-interacting protein 2; STAT3, signal transducer and activator of transcription 3; TRAF3, TNFR-associated factor 3. Image is reproduced, with permission, from REF. © (2010) Macmillan Publishers Ltd. All rights reserved.

Possible Homo sapiens genes, matched automatically to the figure's text: TLR2, TLR4, RAF1, SYK, MYD88, NOD2, TLR9, TLR3, TRAF3, IFNG, DUSP1, STAT3
